A glycan

Properties:
  Mass: 732.7
  Composition: (Gal)1 (GalNAc)1 (GlcNAc)1 (LFuc)1

This glycan is (Gal)1 (GalNAc)1 (GlcNAc)1 (LFuc)1.
KEGG glycan G08365

Cross-references:
  CCSD
  GlyTouCan: G08107SW
  JCGGDB: JCGG-STR013932
